RHEA:17877: catechol O-methyltransferase

Enzyme classification: EC 2.1.1.6, catechol O-methyltransferase
Equation: a catechol + S-adenosyl-L-methionine = a guaiacol + S-adenosyl-L-homocysteine + H(+)
Left side:
- a catechol [catechols]: CHEBI:33566; formula C6H2O2R4, charge 0; SMILES [1*]c1c([2*])c([3*])c([4*])c(O)c1O
- S-adenosyl-L-methionine [S-adenosyl-L-methionine zwitterion]: CHEBI:59789; formula C15H23N6O5S, charge 1; SMILES C[S+](CC[C@H]([NH3+])C(=O)[O-])C[C@H]1O[C@@H](n2cnc3c(N)ncnc32)[C@H](O)[C@@H]1O
Right side:
- a guaiacol [guaiacols]: CHEBI:134251; formula C7H4O2R4, charge 0; SMILES [1*]c1c([2*])c([3*])c([4*])c(O)c1OC
- S-adenosyl-L-homocysteine [S-adenosyl-L-homocysteine zwitterion]: CHEBI:57856; formula C14H20N6O5S, charge 0; SMILES Nc1ncnc2c1ncn2[C@@H]1O[C@H](CSCC[C@H]([NH3+])C(=O)[O-])[C@@H](O)[C@H]1O
- H(+) [hydron]: CHEBI:15378; formula H, charge 1; SMILES [H+]
Reaction SMILES (left to right): [1*]C1=C([2*])C([3*])=C([4*])C(O)=C1O.C[S+](CC[C@H]([NH3+])C(=O)[O-])C[C@H]1O[C@@H](N2C=NC3=C2N=CN=C3N)[C@H](O)[C@@H]1O>>[1*]C1=C(OC)C(O)=C([4*])C([3*])=C1[2*].NC1=NC=NC2=C1N=CN2[C@@H]1O[C@H](CSCC[C@H]([NH3+])C(=O)[O-])[C@@H](O)[C@H]1O.[H+]
Status: approved, chemically balanced.
Gene Ontology function: GO:0016206 catechol O-methyltransferase activity
Cross-references: MetaCyc CATECHOL-O-METHYLTRANSFERASE-RXN; KEGG R07330
General form of 8 reaction(s):
- a 3-(all-trans-polyprenyl)benzene-1,2-diol + S-adenosyl-L-methionine = a 2-methoxy-6-(all-trans-polyprenyl)phenol + S-adenosyl-L-homocysteine + H(+) (RHEA:31411)
- norbelladine + S-adenosyl-L-methionine = 4'-O-methylnorbelladine + S-adenosyl-L-homocysteine + H(+) (RHEA:51268)
- catechol + S-adenosyl-L-methionine = guaiacol + S-adenosyl-L-homocysteine + H(+) (RHEA:72243)
- (R)-noradrenaline + S-adenosyl-L-methionine = (R)-normetanephrine + S-adenosyl-L-homocysteine + H(+) (RHEA:72247)
- (R)-adrenaline + S-adenosyl-L-methionine = (R)-metanephrine + S-adenosyl-L-homocysteine + H(+) (RHEA:72251)
- dopamine + S-adenosyl-L-methionine = 3-methoxytyramine + S-adenosyl-L-homocysteine + H(+) (RHEA:72255)
- L-dopa + S-adenosyl-L-methionine = 3-O-methyl-L-dopa + S-adenosyl-L-homocysteine + H(+) (RHEA:72259)
- 3,4-dihydroxybenzoate + S-adenosyl-L-methionine = vanillate + S-adenosyl-L-homocysteine + H(+) (RHEA:73719)

Enzymes curated in Swiss-Prot (19 proteins, 13 organisms):
- Danio rerio (Zebrafish) (Brachydanio rerio): tomt, Transmembrane O-methyltransferase homolog (A0A193KX02; by similarity); comtb, Catechol O-methyltransferase B (A4IG53; by similarity); comta, Catechol O-methyltransferase A (F4ZGF2; experimental; PMID:21371608)
- Homo sapiens (Human): COMT, Catechol O-methyltransferase (P21964; physiological direction left-to-right; experimental; PMID:15645182, PMID:21846718, PMID:11559542); TOMT, Transmembrane O-methyltransferase (Q8WZ04; physiological direction left-to-right; by similarity)
- Mus musculus (Mouse): Tomt, Transmembrane O-methyltransferase homolog (A1Y9I9; physiological direction left-to-right; experimental; PMID:18794526); Comt, Catechol O-methyltransferase (O88587; physiological direction left-to-right; by similarity)
- Mycobacterium tuberculosis (strain ATCC 25618 / H37Rv): Rv0187, Catechol O-methyltransferase (O07431; experimental; PMID:31147608)
- Niastella koreensis (strain DSM 17620 / KACC 11465 / NBRC 106392 / GR20-10): Niako_0425, Catechol O-methyltransferase (G8T6H8; experimental; PMID:33596655)
- Bos taurus (Bovine): COMT, Catechol O-methyltransferase (A7MBI7; physiological direction left-to-right; by similarity)
- Equus caballus (Horse): COMT, Catechol O-methyltransferase (Q5H879; physiological direction left-to-right; by similarity)
- Macaca mulatta (Rhesus macaque): TOMT, Transmembrane O-methyltransferase (B6CZ46; physiological direction left-to-right; by similarity)
- Pan troglodytes (Chimpanzee): TOMT, Transmembrane O-methyltransferase (P86243; physiological direction left-to-right; by similarity)
- Propithecus coquereli (Coquerel's sifaka) (Propithecus verreauxi coquereli): TOMT, Transmembrane O-methyltransferase (B6CZ56; physiological direction left-to-right; by similarity)
- Rattus norvegicus (Rat): Tomt, Transmembrane O-methyltransferase homolog (B6CZ62; physiological direction left-to-right; by similarity); Comt, Catechol O-methyltransferase (P22734; physiological direction left-to-right; by similarity)
- Schizosaccharomyces pombe (strain 972 / ATCC 24843) (Fission yeast): SPBC119.03, Probable catechol O-methyltransferase 1 (O42898); SPBPB21E7.04c, Probable catechol O-methyltransferase 2 (Q8NKC1)
- Sus scrofa (Pig): COMT, Catechol O-methyltransferase (Q99028; physiological direction left-to-right; by similarity)

Literature: PMID:18794526, PMID:762061, PMID:16618795, PMID:438821
